# SARAF
Organism: Homo sapiens
Protein name: Store-operated calcium entry-associated regulatory factor

Ligands in cell-cell communication lists:
1. DAG1 (Dystroglycan 1): listed by Cellinker (via LIANA)